# C1c-C2b:C1b-*:C1c+N1a-C1c+N2a; N1a-N2a:*-*:C1c-C2b
KEGG reaction class RC01556 (atom-type changes at the reaction centre, the different atoms and the matched atoms)

Substrate-product pairs:
* AminoDAHP / Iminoerythrose 4-phosphate

Reactions:
* Iminoerythrose 4-phosphate + Phosphoenolpyruvate + H2O <=> AminoDAHP + Orthophosphate (R06591)
